Jun: innate immunity interactions
Curated in InnateDB. Organism: Mus musculus.

Fos and Jun (AP-1 complex) bind to the Ms4a4b promoter (complex assembly; Fos DNA, Ms4a4b DNA). chromatin immunoprecipitation assay, T cell, PMID 22595231
Fos and Jun (AP-1 complex) bind to the Ms4a4b promoter (complex assembly; Fos DNA, Ms4a4b DNA). electrophoretic mobility supershift assay, T cell, PMID 22595231
Jun physically associates with Bcl11b gene (physical association; Bcl11b DNA). electrophoretic mobility supershift assay, epithelial cell, embryonic kidney cell line, PMID 22983707
Jun physically associates with Csf1 promoter (physical association; Csf1 DNA). chromatin immunoprecipitation assay, bone marrow macrophage, femur, PMID 24994901
Jun physically associates with Fcgr2b promoter (physical association; Fcgr2b DNA). chromatin immunoprecipitation assay, mature B cell, Burkitt lymphoma cell line, PMID 23109709
Jun physically associates with Il6 promoter (physical association; Il6 DNA). chromatin immunoprecipitation assay, bone marrow macrophage, femur, PMID 24994901
Stat3 physically associates with Jun gene (physical association). chromatin immunoprecipitation array, CD4-positive, alpha-beta T cell, spleen, PMID 20493732